hydrazine
Mus musculus, Comparative Toxicogenomics Database, MeSH C029424

Hydrazine results in decreased expression of mRNA:
- Acod1, Adcyap1, Adgrg1, Amy1, Aplp1, Arhgdib, Arid3a, Atp2a1, Bcl6, Btnl10, C1qtnf3, Capn6, Ccnb1, Ccnd1, Cd28, Celf1, Ckm, Col11a1, Cotl1, Ctso, Dll1, Dnajc3, Dpf1, Dusp1, Efna2, Eif2b4, Erf, Esr1, Fcsk, Fgf23, Fhl2, Foxd1, Foxn1, Fzd9, Guca2a, H2-Aa, H2-Ob, Hao2, Hdac10, Hoxb5, Hoxb6, Itk, Jag1, Kif4, Klf10, Krt10, Lck, Lpar1, Lrrn1, Map4k1, Mip, Mmrn1, Ms4a1, Nck2, Ndst2, Nox4, Odf1, Pfkfb2, Pik3cg, Pkia, Pla2g1b, Plp1, Pnoc, Polg, Ptger4, Ptpre, Rab13, Rcn1, Retn, Rhbdl3, Ror1, Serpina12, Sfrp2, Sh3bp1, Slc12a1, Slc45a1, Slc5a8, Slc6a15, Slc6a2, Sln, Spred1, SPRR2A, Stat1, Tcof1, Tymp, Upp2, Wfdc18 (PMID 15282401)

Hydrazine results in increased expression of mRNA:
- Actn4, Agpat3, Ampd2, Anxa5, Apoa4, Apoa5, Arfgef2, Atox1, C3, Cbr1, Cdh16, Cenpe, Chordc1, Copz1, Cpn1, Cpt2, Ctsc, Cyp4a14, Cyp51, Dnajb2, Eya1, Fga, Gfm1, Gng5, Got2, Gstt2, H1f2, Hjv, Hmgcs2, Hnrnpa1, Hpx, Hs2st1, Hspb8, Tor1aip2, Ikbkg, Inhbe, Itih2, Klhl5, Krit1, Ldlr, Lpp, Lrrc3, Mmp24, Msh5, Mvd, Pacsin2, Pcsk9, Psat1, Psmc3, Rbp4, Rdh11, Rdx, Scly, Slc25a13, Smarca2, Smarca4, Strap, Tgm2, Tm4sf4, Ubqln1, Vangl1, Xpot (PMID 15282401)

Interactions in context:
- hydrazine inhibits the reaction [2-chloroethyl ethyl sulfide results in increased expression of ATM protein] (PMID 32142722)
- hydrazine inhibits the reaction [2-chloroethyl ethyl sulfide results in increased expression of CXCL10 mRNA] (PMID 32142722)
- hydrazine inhibits the reaction [2-chloroethyl ethyl sulfide results in decreased expression of OGG1 mRNA] (PMID 32142722)
